3-deoxy-D-manno-octulosonate biosynthesis in Pseudomonas aeruginosa (strain ATCC 15692 / DSM 22644 / CIP 104116 / JCM 14847 / LMG 12228 / 1C / PRS 101 / PAO1)

Class: Carbohydrate biosynthesis

Sub-pathway: 3-deoxy-D-manno-octulosonate from D-ribulose 5-phosphate
Step 1 of 3: Arabinose 5-phosphate isomerase KdsD, gene kdsD (PA4457), UniProt Q9HVW0, EC 5.3.1.13
  D-arabinose 5-phosphate = D-ribulose 5-phosphate [RHEA:23104] PMID:21337483
  Function: Involved in the biosynthesis of 3-deoxy-D-manno-octulosonate (KDO), a unique 8-carbon sugar component of lipopolysaccharides (LPSs). Catalyzes the reversible aldol-ketol isomerization between D-ribulose 5-phosphate (Ru5P) and D-arabinose 5-phosphate (A5P).
Step 2 of 3: 2-dehydro-3-deoxyphosphooctonate aldolase, gene kdsA (PA3636), UniProt Q9ZFK4, EC 2.5.1.55
  D-arabinose 5-phosphate + phosphoenolpyruvate + H2O = 3-deoxy-alpha-D-manno-2-octulosonate-8-phosphate + phosphate [RHEA:14053]
  Location: Cytoplasm
